Reaction: Palmitoyl-CoA + Retinol <-> Coenzyme A + 11-cis-Retinyl palmitate (SABIO-RK)

Gallus gallus: retinol O-fatty-acyltransferase (EC 2.3.1.76). Source: Chicken retinas contain a retinoid isomerase activity that catalyzes the direct conversion of all-trans-retinol to 11-cis-retinol (PMID 16128572).
  - Palmitoyl-CoA + Retinol => 11-cis-Retinyl palmitate + Coenzyme A; tissue retina; rate law Michaelis-Menten; pH 8, 37 °C; Km(Retinol) 1.35e-05 M, Vmax 1.367e-08 mol s^-1 g^-1, concentration(Retinol) 0 to 5e-05 M, concentration(Palmitoyl-CoA) 0.0001 M, concentration(unknown compound) 1.33 mg/ml
  - Palmitoyl-CoA + Retinol => 11-cis-Retinyl palmitate + Coenzyme A; tissue retina; rate law Michaelis-Menten; pH 8, 37 °C; concentration(unknown compound) 1.33 mg/ml, Vmax 1.65e-08 mol s^-1 g^-1, concentration(Retinol) 5e-05 M, concentration(Palmitoyl-CoA) 0 to 0.0001 M, Km(Palmitoyl-CoA) 3.44e-05 M